A KEGG ortholog group

[Functional classification]
KEGG Orthology (KO) > Brite Hierarchies > Protein families: genetic information processing > Membrane trafficking
Membrane trafficking > SNARE > VAMP, Ykt6, Sec22 (R) > VAMP

Name of this ortholog: vacuolar v-SNARE NYV1
KEGG ortholog K08564
Symbol: NYV1

[Genes in model organisms]
Saccharomyces cerevisiae (budding yeast): NYV1

[References]
Nichols BJ et al. Homotypic vacuolar fusion mediated by t- and v-SNAREs. Nature 387:199-202 (1997) PMID:9144293
